A drug

[Properties]
* Formula: C11H15NO5
* Exact mass: 241.0950
* Mol weight: 241.24

[Efficacy]
* Skeletal muscle relaxant

[Class]
* Musculo-skeletal system agent
* DG02029  Muscle relaxant
* DG01974  Centrally acting muscle relaxant
* DG01973  Carbamate muscle relaxant

This drug is Methocarbamol (JAN/USP/INN).
KEGG drug D00402
Also called: Delaxin (TN); Robaxin (TN)

[Products]
* METHOCARBAMOL (A-S Medication Solutions), METHOCARBAMOL (A-S Medication Solutions), METHOCARBAMOL (A-S Medication Solutions), METHOCARBAMOL (A-S Medication Solutions), METHOCARBAMOL (A-S Medication Solutions), METHOCARBAMOL (A-S Medication Solutions), METHOCARBAMOL (A-S Medication Solutions), METHOCARBAMOL (A-S Medication Solutions), METHOCARBAMOL (A-S Medication Solutions), METHOCARBAMOL (A-S Medication Solutions), METHOCARBAMOL (A-S Medication Solutions), METHOCARBAMOL (A-S Medication Solutions), METHOCARBAMOL (A-S Medication Solutions), METHOCARBAMOL (A-S Medication Solutions), METHOCARBAMOL (A-S Medication Solutions), METHOCARBAMOL (Advanced Rx Pharmacy of Tennessee), METHOCARBAMOL (Advanced Rx Pharmacy of Tennessee), METHOCARBAMOL (Advanced Rx Pharmacy of Tennessee), METHOCARBAMOL (Advanced Rx Pharmacy of Tennessee), METHOCARBAMOL (Advanced Rx of Tennessee), METHOCARBAMOL (Advanced Rx of Tennessee), METHOCARBAMOL (Advanced Rx of Tennessee), METHOCARBAMOL (American Health Packaging), METHOCARBAMOL (Aphena Pharma Solutions - Tennessee), METHOCARBAMOL (Aphena Pharma Solutions - Tennessee), METHOCARBAMOL (Aphena Pharma Solutions - Tennessee), METHOCARBAMOL (Aphena Pharma Solutions - Tennessee), METHOCARBAMOL (Aphena Pharma Solutions - Tennessee), METHOCARBAMOL (Aphena Pharma Solutions - Tennessee), METHOCARBAMOL (Aphena Pharma Solutions - Tennessee), METHOCARBAMOL (Asclemed USA), METHOCARBAMOL (Asclemed USA), METHOCARBAMOL (Asclemed USA), METHOCARBAMOL (Asclemed USA), METHOCARBAMOL (Asclemed USA), METHOCARBAMOL (Aurobindo Pharma Limited), METHOCARBAMOL (AustarPharma LLC), METHOCARBAMOL (AvPAK), METHOCARBAMOL (Baxter Healthcare Corporation), METHOCARBAMOL (Bayshore Pharmaceuticals LLC), METHOCARBAMOL (Bryant Ranch Prepack), METHOCARBAMOL (Bryant Ranch Prepack), METHOCARBAMOL (Bryant Ranch Prepack), METHOCARBAMOL (Bryant Ranch Prepack), METHOCARBAMOL (Bryant Ranch Prepack), METHOCARBAMOL (Bryant Ranch Prepack), METHOCARBAMOL (Bryant Ranch Prepack), METHOCARBAMOL (Bryant Ranch Prepack), METHOCARBAMOL (Bryant Ranch Prepack), METHOCARBAMOL (Bryant Ranch Prepack), METHOCARBAMOL (Bryant Ranch Prepack), METHOCARBAMOL (Bryant Ranch Prepack), METHOCARBAMOL (Bryant Ranch Prepack), METHOCARBAMOL (Bryant Ranch Prepack), METHOCARBAMOL (Bryant Ranch Prepack), METHOCARBAMOL (Bryant Ranch Prepack), METHOCARBAMOL (Bryant Ranch Prepack), METHOCARBAMOL (Bryant Ranch Prepack), METHOCARBAMOL (Camber Pharmaceuticals), METHOCARBAMOL (Cardinal Health 107), METHOCARBAMOL (Cardinal Health 107), METHOCARBAMOL (Coupler LLC), METHOCARBAMOL (DIRECT RX), METHOCARBAMOL (Denton Pharma), METHOCARBAMOL (DirectRx), METHOCARBAMOL (Doc Rx), METHOCARBAMOL (Doc Rx), METHOCARBAMOL (Dr.Reddy's Laboratories Inc.,), METHOCARBAMOL (Eugia US LLC), METHOCARBAMOL (FH2 PHARMA LLC), METHOCARBAMOL (Fresenius Kabi USA), METHOCARBAMOL (GENTEX PHARMA), METHOCARBAMOL (Gland Pharma Limited), METHOCARBAMOL (Golden State Medical Supply), METHOCARBAMOL (Granulation Technology), METHOCARBAMOL (Granules India), METHOCARBAMOL (Granules Pharmaceuticals), METHOCARBAMOL (Henry Schein), METHOCARBAMOL (Key Therapeutics), METHOCARBAMOL (Key Therapeutics), METHOCARBAMOL (Major Pharmaceuticals), METHOCARBAMOL (Marlex Pharmaceuticals), METHOCARBAMOL (McKesson Corporation dba SKY Packaging), METHOCARBAMOL (Medsource Pharmaceuticals), METHOCARBAMOL (Meitheal Pharmaceuticals), METHOCARBAMOL (Misemer Pharmaceutical), METHOCARBAMOL (NCS HealthCare of KY), METHOCARBAMOL (Northwind Pharmaceuticals), METHOCARBAMOL (Northwind Pharmaceuticals), METHOCARBAMOL (Northwind Pharmaceuticals), METHOCARBAMOL (Northwind Pharmaceuticals), METHOCARBAMOL (NuCare Pharmaceuticals), METHOCARBAMOL (NuCare Pharmaceuticals), METHOCARBAMOL (NuCare Pharmaceuticals), METHOCARBAMOL (NuCare Pharmaceuticals), METHOCARBAMOL (NuCare Pharmaceuticals), METHOCARBAMOL (NuCare Pharmaceuticals), METHOCARBAMOL (Oxford Pharmaceuticals), METHOCARBAMOL (PD-Rx Pharmaceuticals), METHOCARBAMOL (PD-Rx Pharmaceuticals), METHOCARBAMOL (PD-Rx Pharmaceuticals), METHOCARBAMOL (PD-Rx Pharmaceuticals), METHOCARBAMOL (PD-Rx Pharmaceuticals), METHOCARBAMOL (PD-Rx Pharmaceuticals), METHOCARBAMOL (PD-Rx Pharmaceuticals), METHOCARBAMOL (PD-Rx Pharmaceuticals), METHOCARBAMOL (PD-Rx Pharmaceuticals), METHOCARBAMOL (PD-Rx Pharmaceuticals), METHOCARBAMOL (PD-Rx Pharmaceuticals), METHOCARBAMOL (PHOENIX RX LLC), METHOCARBAMOL (PHOENIX RX LLC), METHOCARBAMOL (Pharmasource Meds), METHOCARBAMOL (Preferred Pharmaceuticals), METHOCARBAMOL (Preferred Pharmaceuticals), METHOCARBAMOL (Preferred Pharmaceuticals), METHOCARBAMOL (Preferred Pharmaceuticals), METHOCARBAMOL (Preferred Pharmaceuticals), METHOCARBAMOL (Preferred Pharmaceuticals), METHOCARBAMOL (Preferred Pharmaceuticals), METHOCARBAMOL (Preferred Pharmaceuticals), METHOCARBAMOL (Proficient Rx LP), METHOCARBAMOL (Proficient Rx LP), METHOCARBAMOL (Proficient Rx LP), METHOCARBAMOL (Proficient Rx LP), METHOCARBAMOL (Proficient Rx LP), METHOCARBAMOL (Proficient Rx LP), METHOCARBAMOL (Proficient Rx LP), METHOCARBAMOL (Proficient Rx LP), METHOCARBAMOL (Quality Care Products), METHOCARBAMOL (Quality Care Products), METHOCARBAMOL (Quality Care Products), METHOCARBAMOL (REMEDYREPACK), METHOCARBAMOL (REMEDYREPACK), METHOCARBAMOL (REMEDYREPACK), METHOCARBAMOL (REMEDYREPACK), METHOCARBAMOL (RedPharm Drug), METHOCARBAMOL (RedPharm Drug), METHOCARBAMOL (RedPharm Drug), METHOCARBAMOL (Redpharm Drug), METHOCARBAMOL (Redpharm Drug), METHOCARBAMOL (ST. MARY'S MEDICAL PARK PHARMACY), METHOCARBAMOL (ST. MARY'S MEDICAL PARK PHARMACY), METHOCARBAMOL (Sagent Pharmaceuticals), METHOCARBAMOL (Sagent Pharmaceuticals), METHOCARBAMOL (Slate Run Pharmaceuticals), METHOCARBAMOL (Solco Healthcare LLC), METHOCARBAMOL (Somerset Therapeutics), METHOCARBAMOL (Sportpharm), METHOCARBAMOL (St. Mary's Medical Park Pharmacy), METHOCARBAMOL (Trifluent Pharma LLC), METHOCARBAMOL (XLCare Pharmaceuticals), METHOCARBAMOL TABLETS, USP, 500 MG (Bryant Ranch Prepack), METHOCARBAMOL TABLETS, USP, 500 MG (PD-Rx Pharmaceuticals), METHOCARBAMOL TABLETS, USP, 500 MG (PD-Rx Pharmaceuticals), METHOCARBAMOL TABLETS, USP, 750 MG (Bryant Ranch Prepack), METHOCARBAMOL TABLETS, USP, 750 MG (PD-Rx Pharmaceuticals), TANLOR (Forte Bio-Pharma)

[Classification]
* Anatomical Therapeutic Chemical (ATC) classification > M MUSCULO-SKELETAL SYSTEM > M03 MUSCLE RELAXANTS > M03B MUSCLE RELAXANTS, CENTRALLY ACTING AGENTS > M03BA Carbamic acid esters > M03BA03 Methocarbamol
* USP drug classification > Skeletal Muscle Relaxants > Methocarbamol
* Therapeutic category of drugs in Japan > 1  Agents affecting nervous system and sensory organs > 12  Agents affecting peripheral nervous system > 122  Skeletal muscle relaxants > 1225  Carbamates
* Classification of Japanese OTC drugs > Agents for nervous and sensory systems > 08 Other drugs for nervous and sensory organs
* Risk category of Japanese OTC drugs > Second-class OTC drugs > Inorganic and organic chemicals > Methocarbamol
* Drug groups > Musculo-skeletal system agent > DG02029  Muscle relaxant > DG01974  Centrally acting muscle relaxant > DG01973  Carbamate muscle relaxant

[Comment]
* Carbamate derivative
* Therapeutic category: 1225
* ATC code: M03BA03
* Product: D00402<JP/US>

[Cross-references]
* CAS: 532-03-6
* PubChem: 7847468
* LigandBox: D00402
* NIKKAJI: J2.065F
